Activation, estrogen receptor alpha leads to Epigenetic modification process
Key event relationship 2969, AOP-Wiki
Upstream event: Activation, estrogen receptor alpha
Downstream event: Epigenetic modification process

Taxa (evidence): Vertebrates
Life stages: All life stages
Sex: Female

Part of:
- Activation of uterine estrogen receptor-alfa leading to endometrial adenocarcinoma, via epigenetic modulation (AOP 503)

Description:
ERa is one of the receptor-recruited by 17β-estradiol (E2) able to influences a wide range of biological phenomena, from fertility to memory formation (Dahlman-Wright et al., 2006). Ligand-activated ERα interacts with the estrogen responsive elements (EREs) on the DNA, in turn inducing or repressing gene transcription. Transcriptional regulation is ruled by the interaction with coregulators that can enhance or decrease the transcriptional activity. Coregulators such as p300/CBP and CARM1 may affect chromatin modification and remodelling through epigenetic activity (Liang & Shang, 2013). In addition, for several target genes the specific mechanisms by which E2 regulates their expression remains unknown because they lack canonical EREs in the promoter. It has thus been hypothesized that besides the classical genomic action through ERE E2 may regulate gene expression downstream to the activation of epigenetic mechanisms.

Evidence collection:
The development of the KER is based on a systematic review (EFSA 2010) of records:
- retrieved after ad hoc combinations of search terms with relevance to the field of epigenetics, DNA repair and accumulation of mutations
- selected for their link to the epigenetic regulation in a context of endometrial uterine adenocarcinoma
- appraised for Risk of Bias (RoB) according to OHAT/NTP
Results concerning human, in vivo and in vitro lines of evidence have been taken into account. Empirical evidence, essentiality and concordance table have been derived from records with Tier 1 and Tier 2 RoB or Tier 3 RoB but presenting evidence on three (human, in vivo and in vitro) or two lines of evidence (human and in vitro, human and in vivo or in vivo and in vitro) unless specified.

Biological plausibility:
The transcriptional activity of ERα is based on the recruitment of several coregulators, that are able to interact with the transcription machinery or to modify the chromatin (Liang & Shang, 2013). Some of these coregulators belong to the SRCs family, which include SRC-1, 2 and 3 (Li & Shang, 2007). These proteins recruit coactivators that are involved in epigenetic mechanisms, modifying chromatin and/or histones (Liang & Shang, 2013). SRCs are also characterized by a weak activity as histone acetyltransferases (Spencer et al., 1997; Chen et al., 1997). The three SRCs members recruit distinct coactivators, leading to a fine regulation of ER activity (Liang et al., 2009). One important coregulator, with epigenetic activity is CARM1 (coactivator-associated arginine methyltransferase 1), which is able to dimethylate arginine residues on histone H3 and histone acetyltransferases (Schurter et al., 2001; Chevillard-Briet et al., 2002), therefore regulating gene transcription mediated by ERα.
Human specimens of endometrial adenocarcinoma positive for ER-a display altered transcript levels of enzymes that catalyzes the transfer of methyl groups to DNA or histones. Both up-regulation and down-regulation have been observed in relation to the methylating enzymes. mRNA expression of DNMT1 increases (Simmons et al. 2011) while a decrease is observed in RIZ-1 mRNA (Yang et al. 2017). The decrease of RIZ-1 observed in human specimens is paralleled in endometrial carcinoma cell lines expressing ER-a compared to primary normal endometrial epithelial cells (Yang et al. 2017). A decreased expression of specific histone deacetylase (HDAC3 but not HDAC6 and 9) has also been reported (Simmons et al., 2011).
RIZ1 (retinoblastoma-interacting zinc-finger 1) is a member of the nuclear protein methyltransferase superfamily with a role in transcriptional repression (Steele-Perkins et al. 2001, Derunes et al. 2005, Du et al. 2001). Several human cancers are characterized by RIZ1 silencing or frameshift mutations, therefore suggesting its role as tumor suppressor (Piao et al., 2000; Sakurada et al., 2000; Steele-Perkins et al. 2001; Cheng et al., 2010). The ability of estradiol-ER to bind to RIZ protein has been demonstrated in MCF-7 cells (Abbondanza et al., 2000). ER binds RIZ through the AF-2 domain once linked to estrogens and RIZ, in addition to the ability to bind to Rb protein, therefore being involved estradiol-mediated proliferation and growth (Abbondanza et al., 2000), it is also involved in the methyltransferase activity on histone H3 (lysine 9) (Kim et al., 2003), inducing therefore transcriptional repression. The expression of RIZ-1 significantly decreases in tissues from endometrial cancer patients and in endometrial cancer cell lines positive for ER-a (Yang et al. 2017).

Empirical evidence:
According to the selected criteria of inclusion, large part of the empirical evidence supporting this KER come for in vitro studies in human cancer cell lines mainly addressing hypomethylation (Pandey et al. 2017; Yang et al., 2017) and 1 study performed in vivo a standard 3-day uterotrophic assay (Zierau et al. 2018). These observations suggest the coexistence of different epigenetic mechanisms activated by E2. TAM acts for the factors investigated similarly to E2.
Methylation – In vitro evidences
Pandey et al. 2017 - TAM (0.01-100 mM) dose-dependently increases Trefoil factor 3 (TFF3) promoter activity in ER-α + (Ishikawa and ECC-1) but not ER-α - (RL95/AN3). In addition, increasing concentrations of TAM (0.1-100 mM) increases luminescence in an estrogen response element reporter assay. TAM (5mM)-stimulated upregulation of TFF3 through hypomethylation of its proximal promoter region corresponding to binding sites for the transcription factors c-JUN and SP1.
Yang et al. 2017 - The role of RIZ1 in endometrial cancer was investigated. Endometrial epithelial cancer cells display a reduced expression of the methylase RIZ-1 compared to control endometrial epithelial cells, which is further decreased in RL95-2 or Ishikawa cells (expressing ER-a) treated with 1 or 0.1 mM E2 respectively (decrease mRNA at 7h; decrease protein at 48h ).
miRNA and LncRNA – in vivo and in vitro evidence
Zierau et al. 2018 investigated miRNA expression in uterine samples from a standard 3-day uterotrophic assay using young female adult Lewis rats to identify E2-regulated miRNAs. Microarray analysis identified 47 E2 down-regulated miRNAs including miR-30a, and 25 E2-up-regulated miRNAs including miR-672, miR-203, and miR-146b, after 24h from the last treatment of Lewis rat with E2 4mg/kg bw s.c. E2-upregulated miR-203 was selected for further analysis.
Harekrushna et al. 2012 (1418) – Exposure of Ishikawa cells at 0.01 mM did not affected the expression of miR-200c after 24h
Essentiality
Pandey et al. 2017 - (TFF3) promoter activity triggered by TAM is evident only in ER-α + (Ishikawa and ECC-1) but not ER-α - (RL95/AN3).
Yang et al. 2017 – Overexpression of ER-a significantly decreased RIZ-1 expression (mRNA and protein) and ER-a silencing increased it (mRNA and protein) in both in RL95-2 or Ishikawa cells. Accordingly, RIZ-1 increased expression (mRNA and protein) is observed in RL95-2 or Ishikawa cells exposed to 1mM ICI 182780, an ER-a selective antagonist.

Uncertainties and inconsistencies:
RIZ-1 decreased expression is also evident in SPEC2 (Serous Papillary Endometrial Carcinoma-2) (Yang et al. 2017) considered representative of type II (ER insensitive) endometrial adenocarcinoma (Van Nyen et al. 2018).
Pandey et al. 2017: time of exposure of cells to TAM is not clear

Quantitative understanding:
A quantitative relationship has been established between E2 or Tamoxifen inducing ERa activation and epigenetic modulation. ERa activation for both TAM and E2 is inferred by the indirect transcription of genes under the control of estrogen responsive element (ERE), a specific DNA sequence found in the regulatory region of genes under estrogenic control. At a concentration between 0.01-100 mM TAM was shown to increase the promoter activity of TFF3 (trefoil factor, promoting proliferation) which include an ERE. Increased hypomethylation of TFF3 is observed at TAM 5 mM (Pandey et al. 2017).
EC50 or PC50 (50 % of the response induced by the positive control: E2, 1nM) of E2 in the transactivation (ERa) assay (TG 455) is 5.63 ´ 10-12 M (BG1Luc ER TA Assays) and <1.00 × 10-11 M (Stably Transfected TA assay (STTA) using the (h) ERα-HeLa-9903), respectively.
In vivo, E2 4mg/kg per day increases miR-203 in rat uterine samples after 4 days from the exposure (Zierau et al. 2017).
In endometrial cancer cells, E2 reduces the expression of the methyltransferase RIZ-1 at 1mM in RL95-2 cells and at 0.1 mM in Ishikawa cells.
No dose response is available related to epigenetic modulation.
Time concordance: all studies were conducted at a single evaluation time point. Hypomethylation of TFFR promoter was observed after 48h treatment (Pandey et al. 2017), reduction of the methyltransferase RIZ-1 expression was observed after 7h for mRNA and 48h for the protein (Yang et al. 2017).

References:
Abbondanza, C., Medici, N., Nigro, V., Rossi, V., Gallo, L., Piluso, G., Belsito, A., Roscigno, A., Bontempo, P., Puca, A. A., Molinari, A. M., Moncharmont, B., & Puca, G. A. (2000). The retinoblastoma interacting zinc-finger protein RIZ is a downstream effector of estrogen action. Proceedings of the National Academy of Sciences of the United States of America, 97(7), 3130–3135. https://doi.org/10.1073/pnas.97.7.3130
Chen H, Lin RJ, Schiltz RL, Chakravarti D, Nash A, et al. 1997. Nuclear receptor coactivator ACTR is a novel histone acetyltransferase and forms a multimeric activation complex with P/CAF and CBP/p300. Cell 90: 569–80
Cheng, H. Y., Gao, Y., & Lou, G. (2010). DNA methylation of the RIZ1 tumor suppressor gene plays an important role in the tumorigenesis of cervical cancer. European journal of medical research, 15(1), 20–24. https://doi.org/10.1186/2047-783x-15-1-20
Chevillard-Briet M, Trouche D, Vandel L. 2002. Control of CBP co-activating activity by arginine methylation. EMBO J. 21: 5457–66
Dahlman-Wright, K.; Cavailles, V.; Fuqua, S.A.; Jordan, V.C.; Katzenellenbogen, J.A.; Korach, K.S.; Maggi, A.; Muramatsu, M.; Parker, M.G.; Gustafsson, J.A. International Union of Pharmacology. LXIV. Estrogen receptors. Pharmacol. Rev. 2006, 58, 773–781.
Derunes C., K. Briknarova, L. Geng, S. Li, C.R. Gessner, K. Hewitt, S. Wu, S. Huang, V.I. Woods Jr., K.R. Ely, Characterization of the PR domain of RIZ1 histone methyltransferase, Biochem. Biophys. Res. Commun. 333 (2005) 925e934.
Du Y., T. Carling, W. Fang, Z. Piao, J.C. Sheu, S. Huang, Hypermethylation in human cancers of the RIZ1 tumor suppressor gene, a member of a histone/ protein methyltransferase superfamily, Cancer Res. 61 (2001) 8094e8099.
EFSA, (2010). Application of systematic review methodology to food and feed safety assessments to support decision making: EFSA Guidance for those carrying out systematic reviews. EFSA Journal 8(6): 1637 (90p.)
Liang J, Zhang H, Zhang Y, Zhang Y, Shang Y. 2009. GAS, a new glutamate-rich protein, interacts differentially with SRCs and is involved in oestrogen receptor function. EMBO Rep. 10: 51–57
Liang, J., & Shang, Y. (2013). Estrogen and cancer. Annual review of physiology, 75, 225–240. https://doi.org/10.1146/annurev-physiol-030212-183708
OHAT/NTP https://ntp.niehs.nih.gov/whatwestudy/assessments/noncancer/handbook/index.html
Pandey V., Zhang M., Chong Q., You M., Rushdiana Raquib A., Pandey A. K., Liu D., Liu L., Ma L., Jha S., Wu Z., Zhu T., Lobie P. E. et al Hypomethylation associated enhanced transcription of trefoil factor-3 mediates tamoxifen-stimulated oncogenicity of ER+ endometrial carcinoma cells. Oncotarget. 2017; 8: 77268-77291. Retrieved from https://www.oncotarget.com/article/20461/
Piao Z, Fang W, Malkhosyan S, Kim H, Horii A, Perucho M, Huang S. Frequent frameshift mutations of RIZ in human gastrointestinal and endometrial carcinomas with microsatellite instability. Cancer Res. 2000;60:4701–4704.
Sakurada K, Furukawa T, Kato Y, Kayama T, Huang S, Horii A. RIZ, the retinoblastoma protein interacting zinc finger gene, is mutated in genetically unstable cancers of the pancreas, stomach, and colorectum. Genes Chromosomes Cancer. 2001;30:207–211.
Simmons CD, Pabona JM, Heard ME, Friedman TM, Spataro MT, Godley AL, Simmen FA, Burnett AF, Simmen RC. Krüppel-like factor 9 loss-of-expression in human endometrial carcinoma links altered expression of growth-regulatory genes with aberrant proliferative response to estrogen. Biol Reprod. 2011 Aug;85(2):378-85. doi: 10.1095/biolreprod.110.090654. Epub 2011 May 4. PMID: 21543766; PMCID: PMC3142261.
Schurter BT, Koh SS, Chen D, Bunick GJ, Harp JM, et al. 2001. Methylation of histone H3 by coactivator-associated arginine methyltransferase 1. Biochemistry 40: 5747–56
Spencer TE, Jenster G, Burcin MM, Allis CD, Zhou J, et al. 1997. Steroid receptor coactivator-1 is a histone acetyltransferase. Nature 389: 194–98
Steele-Perkins G.,W.Fang,X.H.Yang,M.VanGele,T.Carling,J.Gu,I.M.Buyse, J.A. Fletcher, J. Liu, R. Bronson, R.B. Chadwick, A. de la Chapelle, X. Zhang, F. Speleman, S. Huang, Tumor formation and inactivation of RIZ1, an Rb- binding member of a nuclear protein-methyltransferase superfamily, Genes Dev. 15 (2001) 2250e2262.
Van Nyen T, Moiola CP, Colas E, Annibali D, Amant F. Modeling Endometrial Cancer: Past, Present, and Future. International Journal of Molecular Sciences. 2018; 19(8):2348. https://doi.org/10.3390/ijms19082348
Yang T, Ren C, Jiang A, Yu Z, Li G, Wang G, Zhang Q. RIZ1 is regulated by estrogen and suppresses tumor progression in endometrial cancer. Biochem Biophys Res Commun. 2017 Jul 22;489(2):96-102. doi: 10.1016/j.bbrc.2017.05.095. Epub 2017 May 18. PMID: 28528974.
Zierau O, Helle J, Schadyew S, Morgenroth Y, Bentler M, Hennig A, Chittur S, Tenniswood M, Kretzschmar G. Role of miR-203 in estrogen receptor-mediated signaling in the rat uterus and endometrial carcinoma. J Cell Biochem. 2018 Jul;119(7):5359-5372. doi: 10.1002/jcb.26675. Epub 2018 Mar 14. PMID: 29331043.